Receptor: Slc37a1
Organism: Mus musculus
Protein name: Glucose-6-phosphate exchanger SLC37A1

Ligands in cell-cell communication lists:
Shbg (Sex hormone-binding globulin): listed by Baccin 2020, Cain 2020, LIANA mouse consensus, OmniPath ligrecextra, Skelly 2018; secreted ligand; curators' verdict: not expressed; PMID 15862967